Organism: Homo sapiens
Category: Metabolite Pathway / Metabolic

## Proteins
Cytochrome P450 3A4 (CYP3A4, P08684)

## Compounds and other labels in the diagram
Buspirone; Liver

## Summary
Metabolites of Buspirone are predicted with biotransformer.

## References
PMID 35536252, PMID 11181494, PMID 3460094, PMID 3267210

Pathway: Buspirone Predicted Metabolism Pathway (SMP0174861, PW176544)